GMPPA: pathway-derived functional interactions
Reactome functional interaction network. Organism: Homo sapiens.

GMPPA is functionally linked, without direction, to [same complex] GMPPB.